# hsa-miR-4652-3p

Organism: Homo sapiens
Source: miRTarBase
Content: experimentally tested microRNA to target interactions; genes are those of the organism named

Weak evidence from HITS-CLIP, PMID 19536157 (16):
BCAS2, METAP2, BTD, UBE2W, KSR2, FSTL1, SELE, KCNMB1, TRAT1, DTX1, VKORC1L1, SMIM14, CYYR1, SOX1, TTLL12, TMEM132E-DT

Weak evidence from HITS-CLIP, PMID 23313552 (9):
ALDH1A3, ZMIZ1, NR3C1, SFMBT2, ARID1A, ASXL2, TIPRL, SESTD1, LEPROT

Weak evidence from HITS-CLIP, PMID 23824327 (38):
ANO8 CACNG8 CCDC6 CD82 CLNK CRK EIF2AK2 EIF4EBP1 FAXC FHL2 FOXN3 GLIPR1L2 GRIK4 ITGA3 LRIG1 MFSD6 MRNIP MUC15 MYOCD OPRM1 PKIA PLEKHA6 PUS3 RASGRP1 RASL11B
RMP24 SIPA1L3 SLC39A11 SPOP ST6GALNAC1 TG TNNC1 TNRC6C TTF2 TTLL7 UNC13A WNK1 ZNF383

Weak evidence from HITS-CLIP, PMID 24906430 (1):
TMEM130

Weak evidence from HITS-CLIP, PMID 27418678 (10):
DPP6 ESCO1 KBTBD7 PDE3A POTED PPM1N RNF149 SKAP2 TAOK3 TNC

Weak evidence from PAR-CLIP, HITS-CLIP, PMID 21572407 (2):
BRCC3, LONRF3

Weak evidence from PAR-CLIP, PMID 20371350 (5):
- ABHD17C (abhydrolase domain containing 17C, depalmitoylase)
- FOXG1 (forkhead box G1)
- NHS (NHS actin remodeling regulator)
- SYNCRIP (synaptotagmin binding cytoplasmic RNA interacting protein)
- ZNF322P1 (zinc finger protein 322 pseudogene 1)

Weak evidence from PAR-CLIP, PMID 21572407 (7):
- CALHM5 (calcium homeostasis modulator family member 5)
- PPP1R14C (protein phosphatase 1 regulatory inhibitor subunit 14C)
- ELMOD2 (ELMO domain containing 2)
- KLHL28 (kelch like family member 28)
- BDP1 (BDP1 general transcription factor IIIB subunit)
- CHERP (calcium homeostasis endoplasmic reticulum protein)
- EIF4G2 (eukaryotic translation initiation factor 4 gamma 2)

Weak evidence from PAR-CLIP, PMID 22012620 (3):
GALNT3, CCN1, KLF12

Weak evidence from PAR-CLIP, PMID 22100165 (2):
- DOCK8-AS1 (DOCK8 antisense RNA 1)
- MIDN (midnolin)

Weak evidence from PAR-CLIP, PMID 23446348 (5):
CDKN1B, NIPA1, NUP54, PDCD10, SRP9

Weak evidence from PAR-CLIP, PMID 23592263 (3):
- MIER1 (MIER1 transcriptional regulator)
- PPP1R15B (protein phosphatase 1 regulatory subunit 15B)
- SLC38A1 (solute carrier family 38 member 1)

Weak evidence from PAR-CLIP, PMID 24398324 (2):
- DNAJB6 (DnaJ heat shock protein family (Hsp40) member B6)
- PTMA (prothymosin alpha)

Weak evidence from PAR-CLIP, PMID 26701625 (3):
SPRY4, ATP6V0E1, TNRC18

Weak evidence from PAR-CLIP, PMID 27292025 (5):
CISD2 ESS2 MRPL57 NCAM2 NEK2
